A KEGG ortholog group

Pathways
- NOD-like receptor signaling pathway (map04621)
- TNF signaling pathway (map04668)
- Tuberculosis (map05152)
- Inflammatory bowel disease (map05321)

Diseases
- Blau syndrome (H00285)
- Crohn disease (H00286)
- Inflammatory bowel disease (IBD) (H01227)

Functional classification
- KEGG Orthology (KO) > Brite Hierarchies > Protein families: signaling and cellular processes > Pattern recognition receptors
- Pattern recognition receptors > Cytoplasmic pattern recognition receptors > NOD-like receptors

Name of this ortholog: nucleotide-binding oligomerization domain-containing protein 2
KEGG ortholog K10165
Symbol: NOD2, CARD15

Genes in model organisms
- Homo sapiens (human): NOD2
- Mus musculus (house mouse): Nod2
- Rattus norvegicus (rat): Nod2
- Danio rerio (zebrafish): nod2

References
- Fiil BK et al. OTULIN restricts Met1-linked ubiquitination to control innate immune signaling. Mol Cell 50:818-30 (2013) doi:10.1016/j.molcel.2013.06.004
- Ogura Y et al. Nod2, a Nod1/Apaf-1 family member that is restricted to monocytes and activates NF-kappaB. J Biol Chem 276:4812-8 (2001) doi:10.1074/jbc.M008072200
